Biochemical pathway for amino acid synthesis
Targeted Metabolomics of Nonhuman Primate Serum after Exposure to Ionizing Radiation: Potential Tools for High-throughput Biodosimetry. Evan L. Pannkuk, et al. RSC Adv. ;6(56):51192-51202. PMC5373493, F4

Biochemical pathway for amino acid synthesis. Biosynthesis of non-essential amino acids was decreased after exposure to IR.
